1,5-Anhydro-D-fructose (cpd03896) in ModelSEED biochemistry

formula C6H10O5, charge 0, mass 162.0; SMILES O=C1CO[C@H](CO)[C@@H](O)[C@@H]1O; InChIKey OCLOLUFOLJIQDC-HSUXUTPPSA-N

Synonyms: (4S,5S,6R)-4,5-dihydroxy-6-(hydroxymethyl)dihydro-2H-pyran-3(4H)-one; (4S,5S,6R)-4,5-dihydroxy-6-(hydroxymethyl)oxan-3-one; 1,5-anhydro-D-arabino-hex-2-ulose; 1,5-anhydro-D-threo-hex-2-ulose

KEGG C06485; MetaCyc 15-ANHYDRO-D-FRUCTOSE; ChEBI 16715

Formed in:
- NADP + 1,5-Anhydroglucitol <=> NADPH + H+ + 1,5-Anhydro-D-fructose (rxn03952, EC 1.1.1.263)
- NADP + 1,5-Anhydro-D-mannitol <=> NADPH + H+ + 1,5-Anhydro-D-fructose (rxn11728, EC 1.1.1.292)
- 1,5-Anhydro-D-mannitol + NAD-P-OR-NOP <=> H+ + 1,5-Anhydro-D-fructose + NADH-P-OR-NOP (rxn16885, EC 1.1.1.292)
- Alpha-D-Glucans <=> beta-D-Glucose + 1,5-Anhydro-D-fructose (rxn18941, EC 4.2.2.13)
- NAD + 1,5-Anhydro-D-mannitol <=> NADH + H+ + 1,5-Anhydro-D-fructose (rxn35591, EC 1.1.1.292)
- NAD + 1,5-Anhydroglucitol <=> NADH + H+ + 1,5-Anhydro-D-fructose (rxn41004, EC 1.1.1.M2)
- Maltose => D-Glucose + 1,5-Anhydro-D-fructose (rxn41354, EC 4.2.2.13)
- 1-4-alpha-D-Glucan <=> D-Glucose + 1,5-Anhydro-D-fructose (rxn44559)
Consumed in:
- 1,5-Anhydro-D-fructose => H2O + 1,5-Anhydro-4-deoxy-D-glycero-hex-3-en-2-ulose (rxn16540, EC 4.2.1.110, 4.2.1.111)
- 1,5-Anhydro-D-fructose => H2O + 2-Hydroxy-2-(hydroxymethyl)-2H-pyran-3(6H)-one (rxn16542, EC 4.2.1.110)